Inhibition of the proteolytic activity of APC/C required for the onset of anaphase by mitotic spindle checkpoint components
Signed pathway graph from Reactome. Organism: Homo sapiens.
Genes (2): CDC20, MAD2L1

- MAD2*CDC20 complex is a complex of MAD2L1, CDC20